SRP54: pathway-derived functional interactions
Reactome functional interaction network. Organism: Homo sapiens.

SRP54 is functionally linked, without direction, to [same complex, shared input] FAU, RPL10, RPL10A, RPL11, RPL12, RPL13, RPL13A, RPL14, RPL15, RPL17, RPL18, RPL18A, RPL19, RPL21, RPL22, RPL23, RPL23A, RPL24, RPL26, RPL27, RPL27A, RPL28, RPL29, RPL3, RPL30, RPL31, RPL32, RPL34, RPL35, RPL35A, RPL36, RPL36A, RPL37, RPL37A, RPL38, RPL39, RPL4, RPL41, RPL5, RPL6, RPL7, RPL7A, RPL8, RPL9, RPLP0, RPLP1, RPLP2, RPS10, RPS11, RPS12, RPS13, RPS14, RPS15, RPS15A, RPS16, RPS17, RPS18, RPS19, RPS2, RPS20, RPS21, RPS23, RPS24, RPS25, RPS26, RPS27, RPS27A, RPS28, RPS29, RPS3, RPS3A, RPS4X, RPS4Y1, RPS5, RPS6, RPS7, RPS8, RPS9, RPSA, SRPRA, SRPRB, UBA52.
SRP54 is functionally linked, without direction, to [same complex] SRP14, SRP19, SRP68, SRP72, SRP9.
SRP54 is functionally linked, without direction, to [shared input] DDOST, RPN1, RPN2, SEC61B, SEC61G, SSR1, SSR2, SSR3, SSR4, TRAM1.